Pathway figure: Predicted biosynthetic pathway of polyamines in T
Paper: Dual Biosynthesis Pathway for Longer-Chain Polyamines in the Hyperthermophilic Archaeon Thermococcus kodakarensis  . Nanako Morimoto, et al. J Bacteriol. 2010 Oct;192(19):4991-5001. PMC2944531, F1

Caption: Predicted biosynthetic pathway of polyamines in T. kodakarensis. (A) Predicted biosynthetic pathway. Pyruvoyl-dependent arginine decarboxylase proenzyme (TK0149), arginine/agmatine ureohydrolases (TK0240/TK0474/TK0882), aminopropyl transferase (TK0147), and pyruvoyl-dependent S-adenosylmethionine decarboxylase proenzyme (TK1592) are shown based on the genome analysis. (B) Structures of unique polyamines.
